Pathway figure: Interleukin-17A pretreatment attenuates the anti-hepatitis B virus efficacy of interferon-alpha by reducing activation of the interferon-stimulated gene factor 3 transcriptional complex in hepatitis B virus-expressing HepG2 cells
Paper: Interleukin-17A pretreatment attenuates the anti-hepatitis B virus efficacy of interferon-alpha by reducing activation of the interferon-stimulated gene factor 3 transcriptional complex in hepatitis B virus-expressing HepG2 cells. Jiaxuan Zhang, et al. Virol J. 2022;19:28. PMC8830041, F7
Possible Homo sapiens genes, matched automatically to the figure's text: IFNAR2, TYK2, USP18, SOCS1, SOCS3, ISG20, ISG15, TRAF6, IL17RA, IL17RC
Possible Mus musculus genes, matched automatically to the figure's text: Ifnar2, Tyk2, Usp18, Socs1, Socs3, Stat2, Irf9, Isg20, Isg15, Traf6, Il17ra, Il17rc

Caption: A model of regulatory effects of IL-17A on anti-HBV activity of IFN-α. IFN-α exerts anti-HBV activity by activating JAK-STAT signaling pathway including STAT1 and STAT2 phosphorylation, transcription factor ISGF3 formation, and at last antiviral ISGs expression. Various pro-inflammatory cytokines cross-regulate the IFN-α response by altering the expression and activation of IFN-α signaling components. The pro-inflammatory function of IL-17A is primarily mediated by NF-κB signal activated by ACT1-TRAF6. In our study, IL-17A attenuates IFN-α-mediated anti-HBV activity through reduced expression and activation of ISGF3. Furthermore, IL-17A also enhances expression of negative regulators, including SOCS1/3 and USP18, inhibits expression of anti-viral ISGs and accelerates degradation of IFNAR1
